Pentose phosphate pathway in Mycoplasmoides pneumoniae (strain ATCC 29342 / M129 / Subtype 1) (Mycoplasma pneumoniae)

Class: Carbohydrate degradation

Member: Transketolase, gene tkt (MPN_082), UniProt P75611, EC 2.2.1.1
  D-sedoheptulose 7-phosphate + D-glyceraldehyde 3-phosphate = aldehydo-D-ribose 5-phosphate + D-xylulose 5-phosphate [RHEA:10508]
  Cofactors: Mg(2+), Ca(2+), Mn(2+), Co(2+), thiamine diphosphate
  Function: Catalyzes the transfer of a two-carbon ketol group from a ketose donor to an aldose acceptor, via a covalent intermediate with the cofactor thiamine pyrophosphate (By similarity). Thus, catalyzes the reversible transfer of a two-carbon ketol group from sedoheptulose-7-phosphate to glyceraldehyde-3-phosphate, producing xylulose-5-phosphate and ribose-5-phosphate (By similarity).
  Evidence for the pathway: curator inference

Sub-pathway: D-ribose 5-phosphate from D-ribulose 5-phosphate (non-oxidative stage)
Step 1 of 1: Probable ribose-5-phosphate isomerase B, gene rpiB (MPN_595), UniProt P53527, EC 5.3.1.6
  aldehydo-D-ribose 5-phosphate = D-ribulose 5-phosphate [RHEA:14657]
  Function: Catalyzes the interconversion of ribulose-5-P and ribose-5-P.
  Evidence for the pathway: by similarity
